Organism: Mus musculus
Source: PhosphoSitePlus regulatory sites

Modified sites with a known effect (1):
- S88 phosphorylation: VAILLFKsG______ | domain Dynein_light | process: cytoskeletal reorganization | PMID 15504720

Protein: Dynll1 (dynein light chain LC8-type 1)
Protein type: Microtubule-binding; Motility/polarity/chemotaxis; Motor
UniProt: P63168
